Pathway figure: Autophagy-related Proteins in Genome Stability: Autophagy-Dependent and Independent Actions
Paper: Autophagy-related Proteins in Genome Stability: Autophagy-Dependent and Independent Actions. Ye Zhang, et al. Int J Biol Sci. 2022;18(14):5329-5344. PMC9461657, F4
Candidate Homo sapiens genes, from OCR of the figure and alias matching: MTOR, GSK3B, CDK1, ATG13, ULK1, MYT1, ATG7, CDK6, CCND1, PINK1, CCNE1, TBK1, CDC25C, PLK1, ATM, ATG4B, PIK3C3
Candidate Mus musculus genes, from OCR of the figure and alias matching: Mtor, Cdk1, Atg13, Ulk1, Myt1, Atg7, Cdk6, Ccnd1, Pink1, Ccne1, Tbk1, Cdc25c, Plk1, Atm, Atg4b, Pik3c3

Caption: Schematic of autophagy related proteins involved in cell cycle regulation. (A) Autophagy related proteins involved in cell cycle regulation through the autophagy dependent pathway. (B) Autophagy related proteins involved in cell cycle regulation through the non- autophagic pathway.
